5-chloro-2'-deoxycytidine
Mus musculus, Comparative Toxicogenomics Database, MeSH C035826

5-chloro-2'-deoxycytidine results in decreased expression of mRNA:
- Ccl2 (PMID 31066272)

5-chloro-2'-deoxycytidine results in increased expression of mRNA:
- Il18 (PMID 31066272)

5-chloro-2'-deoxycytidine results in increased expression of protein:
- Il1b (PMID 31066272)
